Complex: Ache-Nrxn1 complex
Organism: Rattus norvegicus
Source: CORUM 5.0

Subunits:
- Ache
- Nrxn1